MNXR170999: alpha-dystroglycan beta1,4-xylosyltransferase

Reaction: 3-O-[Rib-ol-P-Rib-ol-P-3-beta-D-GalNAc-(1->3)-beta-D-GlcNAc-(1->4)-(O-6-P-alpha-D-Man)]-Thr-[protein] + UDP-alpha-D-xylose = 3-O-[beta-D-Xyl-(1->4)-Rib-ol-P-Rib-ol-P-3-beta-D-GalNAc-(1->3)-beta-D-GlcNAc-(1->4)-(O-6-P-alpha-D-Man)]-Thr-[protein] + UDP
Not balanced or not checked.
Compounds:
- 3-O-[Rib-ol-P-Rib-ol-P-3-beta-D-GalNAc-(1->3)-beta-D-GlcNAc-(1->4)-(O-6-P-alpha-D-Man)]-Thr-[protein] (MNXM1091020; rheaG:15021)
- UDP-alpha-D-xylose (MNXM1363954; chebi:57632), C14H20N2O16P2, charge -2, SMILES O=C1C=CN([C@@H]2O[C@H](COP(=O)([O-])OP(=O)([O-])O[C@H]3OC[C@@H](O)[C@H](O)[C@H]3O)[C@@H](O)[C@H]2O)C(=O)N1
- 3-O-[beta-D-Xyl-(1->4)-Rib-ol-P-Rib-ol-P-3-beta-D-GalNAc-(1->3)-beta-D-GlcNAc-(1->4)-(O-6-P-alpha-D-Man)]-Thr-[protein] (MNXM1091022; rheaG:15023)
- UDP (MNXM1102128; chebi:58223), C9H11N2O12P2, charge -3, SMILES O=C1C=CN([C@@H]2O[C@H](COP(=O)([O-])OP(=O)([O-])[O-])[C@@H](O)[C@H]2O)C(=O)N1
EC numbers: 2.4.2.61 (alpha-dystroglycan beta1,4-xylosyltransferase)

The same reaction in each source database:
- Rhea 57880: 3-O-[Rib-ol-P-Rib-ol-P-3-beta-D-GalNAc-(1->3)-beta-D-GlcNAc-(1->4)-(O-6-P-alpha-D-Man)]-Thr-[protein] + UDP-alpha-D-xylose = 3-O-[beta-D-Xyl-(1->4)-Rib-ol-P-Rib-ol-P-3-beta-D-GalNAc-(1->3)-beta-D-GlcNAc-(1->4)-(O-6-P-alpha-D-Man)]-Thr-[protein] + UDP + H(+)
